Ccser2 (MGI:MGI:101859)
GO-CAM causal activity model. Organism: Mus musculus.

Annotated activities:
- Ccser2 has microtubule binding [PMID 22673506]
- Ccser2 acts causally upstream of or within microtubule bundle formation [PMID 22673506]
Other statements:
- Ccser2 (located in microtubule cytoskeleton) [PMID 22673506]